MNXR113704: reaction in the MetaNetX namespace

Reaction: 3-geranylgeranylindole (MNXM1100313) + diphosphate (MNXM11) + D-glyceraldehyde 3-phosphate (MNXM1372045) = (2E,6E,10E)-geranylgeranyl diphosphate (MNXM728266) + (1S,2R)-1-C-(indol-3-yl)glycerol 3-phosphate (MNXM730763)
Mass and charge balanced.
Compounds:
- 3-geranylgeranylindole (MNXM1100313; chebi:144391), C28H39N, charge 0, SMILES CC(C)=CCC/C(C)=C/CC/C(C)=C/CC/C(C)=C/CC1=CNC2=C1C=CC=C2
- diphosphate (MNXM11; chebi:33019), HO7P2, charge -3, SMILES [H]OP(=O)([O-])OP(=O)([O-])[O-]
- D-glyceraldehyde 3-phosphate (MNXM1372045; chebi:59776), C3H5O6P, charge -2, SMILES O=C[C@H](O)COP(=O)([O-])[O-]
- (2E,6E,10E)-geranylgeranyl diphosphate (MNXM728266; chebi:58756), C20H33O7P2, charge -3, SMILES CC(C)=CCC/C(C)=C/CC/C(C)=C/CC/C(C)=C/COP(=O)([O-])OP(=O)([O-])[O-]
- (1S,2R)-1-C-(indol-3-yl)glycerol 3-phosphate (MNXM730763; chebi:58866), C11H12NO6P, charge -2, SMILES O=P([O-])([O-])OC[C@@H](O)[C@@H](O)C1=CNC2=C1C=CC=C2

The same reaction in each source database:
- KEGG R10349: Geranylgeranyl diphosphate + Indoleglycerol phosphate <=> 3-Geranylgeranylindole + D-Glyceraldehyde 3-phosphate + Diphosphate
- MetaCyc RXN-15494: geranylgeranyl diphosphate + (1S,2R)-1-C-(indol-3-yl)glycerol 3-phosphate => 3-geranylgeranylindole + D-glyceraldehyde 3-phosphate + diphosphate
- ModelSEED rxn40172: Geranylgeranyl diphosphate + Indoleglycerol phosphate = PPi + H+ + Glyceraldehyde3-phosphate + 3-Geranylgeranylindole
